Organism: Homo sapiens

Regulation collected from pathway and interaction resources:
1. AR (Androgen receptor) regulates transcription of [this gene product] [HTRIdb; PMID 20610535]

Intercellular roles and location: intracellular

Target: WDR27
Identifier: A2RRH5
Protein name: WD repeat-containing protein 27